salicylate biosynthesis I

Organisms with evidence: Arabidopsis thaliana col, Catharanthus roseus, Cucumis sativus, Mycobacterium tuberculosis, Nicotiana tabacum, Pseudomonas aeruginosa, Yersinia enterocolitica, Yersinia pestis
Source: MetaCyc

Steps:
1. chorismate <=> isochorismate (EC 5.4.4.2; ISOCHORSYN-RXN)
   enzyme: isochorismate synthase [Arabidopsis thaliana], encoded by ICS1 (At1g74710); located in chloroplast
   enzyme: isochorismate synthase [Pseudomonas aeruginosa], encoded by pchA (PA4231)
   enzyme: vibriobactin-specific isochorismate synthase [Vibrio cholerae], encoded by vibC (VC_0773)
   enzyme: isochorismate synthase [Bacillus subtilis], encoded by menF (BSU30830), dhbC (BSU31990)
   enzyme: isochorismate synthase, gene not recorded; cofactors: Mg2+
   enzyme: isochorismate synthase [Escherichia coli], encoded by entC (b0593); cofactors: Mg2+
   enzyme: isochorismate synthase [Escherichia coli], encoded by menF (b2265); cofactors: Mg2+; inhibited by N-ethylmaleimide, 2-mercaptoethanol, L-dithiothreitol; located in cytosol
   enzyme: isochorismate synthase [Yersinia enterocolitica], encoded by irp9 (Q9X9I8)
   enzyme: isochorismate synthase [Catharanthus roseus], encoded by ICS
2. isochorismate => salicylate + pyruvate (EC 4.2.99.21; RXN-1981)
   enzyme: isochorismate pyruvate lyase [Yersinia enterocolitica], encoded by irp9 (Q9X9I8)
   enzyme: isochorismate pyruvate lyase [Pseudomonas aeruginosa], encoded by pchB (PA4230)

Genes (9): ICS1, pchA, vibC, menF, entC, dhbC, irp9, ICS, pchB

Identifier: PWY-6406
Synonyms: salicylic acid biosynthesis
Pathway class: Salicylate Biosynthesis
Linked pathways: salicylate -> volatile benzenoid biosynthesis I (ester formation)
Expected taxonomic range: Bacteria
Key reactions: isochorismate pyruvate lyase
References: PMID 15283665, 16030197, 12873532, 11734859

Summary:
Salicylate is an aromatic compound that is is common throughout the plant kingdom and is also found in some bacteria.

Several bacterial genera utilize salicylate as a building block for low-molecular-weight organic Fe3+ chelators (siderophores), such as yersiniabactin in Yersinia pestis and Yersinia enterocolitica, pyochelin in Pseudomonas aeruginosa, and mycobactin in Mycobacterium tuberculosis. In bacteria salicylate is derived from chorismate in two steps, via isochorismate, as described in this pathway.

Salicylate is also important in plants, where it induces flowering and is involved in resistance against pathogen infection through the systematic acquired resistance mechanism [PMID 15283665, 12873532]. While plants can make salicylate in more than one pathway (see salicylate biosynthesis II), genetic studies in Arabidopsis have shown that the bulk of salicylate is produced from chorismate [PMID 11734859].
